Organism: Homo sapiens

Receptors in cell-cell communication lists:
1. F2R (Proteinase-activated receptor 1): listed by Baccin 2019 (via LIANA), CellChatDB (via LIANA), CellChatDB v2, CellTalkDB, ConnectomeDB2025, EMBRACE (via LIANA), LIANA consensus, LRdb, NicheNet v1, NicheNet v2, OmniPath ligrecextra, Ramilowski 2015, connectomeDB2020, iTALK; PARs signalling; secreted signaling; KEGG: hsa04080; secreted ligand; literature supported; predicted; stimulation; PMID 10978167
2. F2RL1 (Proteinase-activated receptor 2): listed by Baccin 2019 (via LIANA), CellChatDB (via LIANA), CellChatDB v2, CellTalkDB, Cellinker (via LIANA), ConnectomeDB2025, LIANA consensus, LRdb, NicheNet v1, NicheNet v2, OmniPath ligrecextra, Ramilowski 2015, connectomeDB2020, iTALK; PARs signalling; secreted signaling; KEGG: hsa04080; secreted ligand; literature supported; predicted; stimulation; PMID 12604689, 10978167, 9020112
3. F3 (Tissue factor): listed by Baccin 2019 (via LIANA), CellTalkDB, Cellinker (via LIANA), ConnectomeDB2025, EMBRACE (via LIANA), LIANA consensus, LRdb, NicheNet v1, NicheNet v2, OmniPath ligrecextra, Ramilowski 2015, connectomeDB2020, iTALK; secreted ligand; literature supported; predicted; PMID 26198319, 32196115, 9490681
4. ITGA9 (Integrin alpha-9): listed by CellTalkDB, Cellinker (via LIANA), ConnectomeDB2025, EMBRACE (via LIANA), HPMR (via LIANA), LIANA consensus, LRdb, NicheNet v1, NicheNet v2, OmniPath ligrecextra, Ramilowski 2015, connectomeDB2020, iTALK; secreted ligand; literature supported; stimulation; PMID 15247268
5. ITGB1 (Integrin beta-1): listed by CellTalkDB, Cellinker (via LIANA), ConnectomeDB2025, EMBRACE (via LIANA), HPMR (via LIANA), LIANA consensus, LRdb, NicheNet v1, NicheNet v2, OmniPath ligrecextra, Ramilowski 2015, connectomeDB2020, iTALK; secreted ligand; literature supported; stimulation; PMID 15247268
6. PLGRKT (Plasminogen receptor (KT)): listed by Baccin 2019 (via LIANA), CellTalkDB, Cellinker (via LIANA), ConnectomeDB2025, EMBRACE (via LIANA), ICELLNET v2, LIANA consensus, LRdb, NicheNet v2, OmniPath ligrecextra, Ramilowski 2015, connectomeDB2020, iTALK; secreted ligand; inferred from the human pair; literature supported; PMID 25568918, 19897580
7. PLAUR (Urokinase plasminogen activator surface receptor): listed by CellTalkDB, EMBRACE (via LIANA), LIANA consensus, LRdb, NicheNet v1, OmniPath ligrecextra, Ramilowski 2015, iTALK; putative; predicted; inhibition; PMID 10092105
8. FLT1 (Vascular endothelial growth factor receptor 1): listed by CellTalkDB, EMBRACE (via LIANA), LIANA consensus, LRdb, OmniPath ligrecextra, Ramilowski 2015, iTALK; putative; PMID 32196115
9. ITGB2 (Integrin beta-2): listed by CellTalkDB, EMBRACE (via LIANA), LIANA consensus, LRdb, OmniPath ligrecextra, Ramilowski 2015, iTALK; putative; PMID 32196115
10. ITGAM (Integrin alpha-M): listed by CellTalkDB, LIANA consensus, LRdb, OmniPath ligrecextra, Ramilowski 2015, iTALK; putative; PMID 32196115
11. F2RL2 (Proteinase-activated receptor 3): listed by CellChatDB (via LIANA), CellChatDB v2, LIANA consensus, OmniPath ligrecextra; PARs signalling; secreted signaling; KEGG: hsa04080; stimulation
12. F2RL3 (Proteinase-activated receptor 4): listed by CellChatDB (via LIANA), CellChatDB v2, LIANA consensus, OmniPath ligrecextra; PARs signalling; secreted signaling; KEGG: hsa04080; stimulation
13. IGF2R (Cation-independent mannose-6-phosphate receptor): listed by CellTalkDB, ConnectomeDB2025, LIANA consensus, OmniPath ligrecextra; PMID 21273553, 12189157
14. PARD3 (Partitioning defective 3 homolog): listed by CellChatDB (via LIANA), CellChatDB v2, LIANA consensus, OmniPath ligrecextra; PARs signalling; secreted signaling; KEGG: hsa04080; stimulation
15. ANXA2 (Annexin A2): listed by ConnectomeDB2025; PMID 12724354
16. CDH1 (Cadherin-1): listed by NicheNet v1; predicted
17. ENO1 (Alpha-enolase): listed by ConnectomeDB2025; PMID 19182206
18. FN1 (Fibronectin): listed by Cellinker (via LIANA)
19. ITGA2B+ITGB3: listed by CellPhoneDB v5; ligand-receptor
20. ITGA9+ITGB1: listed by ICELLNET v2; Cell adhesion; PMID 15247268
21. ITGAD+ITGB2: listed by Baccin 2019 (via LIANA)
22. LRP2 (Low-density lipoprotein receptor-related protein 2): listed by Baccin 2019 (via LIANA)
23. MELTF (Melanotransferrin): listed by ConnectomeDB2025; PMID 15936756
24. MET (Hepatocyte growth factor receptor): listed by NicheNet v1; predicted
25. PLAT (Tissue-type plasminogen activator): listed by NicheNet v2
26. PLAU (Urokinase-type plasminogen activator): listed by NicheNet v2

Ligand: PLG
Protein name: Plasminogen